# AR-CCAR2 complex

Organism: Homo sapiens
Source: CORUM
Cell line: LNCaP cells; HeLa cells
Purification: coimmunoprecipitation; gst pull down; chromatin immunoprecipitation assay
Reference: PMID 19126541

CCAR2 (DBC1) interacts with estrogen receptor beta (ESR2) and LXRalpha and functions as a transcriptional co-repressor, while CCAR2 acts as a co-activator of RARalpha and the androgen receptor (AR) to promote their transcriptional activities. Formation of the AR-CCAR2 complex is enhanced by addition of ligand.

Subunits (2):
- AR (androgen receptor): Androgen receptor
- CCAR2 (cell cycle and apoptosis regulator 2): Cell cycle and apoptosis regulator protein 2

Synonyms: AR-DBC1 complex
Functions: nucleus; positive regulation of DNA-templated transcription; cellular response to steroid hormone stimulus
Drugs: Using luciferase reporter gene experiments in HeLa cells, it was shown that (the non-FDA approved drug) Metribolone (R1881) increases the activity of the AR-CCAR2 complex (PMID: 19126541).
